Protein complexes predicted from mass spectrometry experiments, hu.MAP 3.0, confidence level 6 of 6 (1 is the highest)
Organism: Homo sapiens

Complex 12241.1: NPTXR, FGF19, NPTX2, NPTX1, CLEC4F, COL26A1
Complex 12242.1: IL24, EEA1, USP53
Complex 12243.1: SEC61B, FAM187B
Complex 12244.1: ZBED4, ZNF253, FAXC, NIPBL, PGBD2, MAU2
Complex 12245.1: PJA2, EPN2, RBM46, EPN3, REV1
Complex 12246.1: OBSL1, ADPRH, PTEN, RASGEF1B, DNAAF8
Complex 12247.1: COX10, COA8, DPH7
Complex 12248.1: PDHX, PDHA1, DLD, DLAT, PDHB, DBT, BCKDHA, BCKDHB, PDHA2, CA5A, STAT5A, STAT5B, KGD4, FOXD4, PDK1, PDK2, PDK3, PDK4, SLX4IP, PPM1K, FOXD4L1, HDAC6
Complex 12249.1: MAF1, CPNE5, RAD54B
Complex 12250.1: RHOQ, CDC42SE2, NEU3
Complex 12251.1: CHD4, Q96LI6, ZNF581
Complex 12252.1: DGCR6, SDK2, XKR4, REXO1, NPAP1
Complex 12253.1: PRDM1, KIZ, FANCM
Complex 12254.1: TSPAN5, IMMP1L, TMEM248
Complex 12255.1: SULT1C2, SULT1A4, SULT1A1, SULT1A2, SULT1C3, BCL6B, SULT4A1
Complex 12256.1: TBX1, EN2, TLE1, HES1, HES4
Complex 12257.1: NSMF, KCTD1, MTURN, KCTD15, KCTD3
Complex 12258.1: FXYD1, ATP1B1, PANK1, NDRG3
Complex 12259.1: OPRL1, GCGR, GIPR, SLC25A35, AIG1
Complex 12260.1: DUSP28, CIMAP3, C7orf33, PSMG3
Complex 12261.1: FABP4, GDF5, SNRK
Complex 12262.1: HSD17B6, ATP2B3
Complex 12263.1: SLC3A2, SSR1
Complex 12264.1: PTTG1, TYMS, PKIG
Complex 12265.1: MPPE1, TAS1R2, ADAM2, LRRC3, TLR9
Complex 12266.1: PNLIPRP1, RNASE13, CACNA2D2
Complex 12267.1: CUL2, LRRC14, FEM1C, WAC, FEM1B
Complex 12268.1: BEND6, MED29
Complex 12269.1: MEX3A, ENPP6, MEX3B
Complex 12270.1: SLC28A2, TRPV3, OR5M3, RNF181
Complex 12271.1: ATXN1L, P13236, SPINK2, GCHFR, DCAF15, DMAC2L
Complex 12272.1: INS, ACHE, PRSS12, MFAP5, SEMA3G
Complex 12273.1: PRKCSH, PLAAT3
Complex 12274.1: LRAT, RBIS, ZNF501, DBNDD1
Complex 12275.1: A6ND20, A6NL58, LPL, EEF2KMT
Complex 12276.1: SLC11A2, CYP20A1, PAQR7
Complex 12277.1: LILRA5, BIRC5, CDCA8, INCENP, AURKC
Complex 12278.1: DYNLRB2, CFAP45
Complex 12279.1: SPTB, MTFR2, GABBR1
Complex 12280.1: TRIM72, FAM217B, GRHPR
